MNXR179434: RXN-2948

Reaction: L-glutamine + (indol-3-yl)acetate = (indol-3-yl)acetyl-L-glutamine + H2O
Mass and charge balanced.

The same reaction in each source database:
- ModelSEED rxn30815 (RXN-2948; reac_719): L-Glutamine + Indoleacetate = H2O + IAA-Gln
